iIS312_Trypomastigote: Extracellular exchange
Organism: Trypanosoma cruzi Dm28c
45 reactions.

Boundary reactions, extracellular space, both ways: H2O; CO2; Ammonium; O2; L-Glutamine; L-Arginine; Urea; L-Phenylalanine; L-Isoleucine; L-Histidine; L-Valine; L-Leucine; L-Lysine; D-Alanine; Ergosterol; L-Serine; Uracil; L-Methionine; L-Cysteine; L-Asparagine; Choline; Citrate; Reduced glutathione; Hydrogen sulfide; Nicotinate; Nicotinamide; Myo-Inositol; Ammonia; Guanine; Deoxyribose; Thymine; Hypoxanthine.

Boundary reactions, extracellular space, enters the system: L-Proline; L-Glutamate; L-Threonine; B DASH D DASH glucose c; A DASH D DASH glucose c; L-Aspartate; Phosphate.

Boundary reactions, extracellular space, leaves the system: Glycerol; Glycine; H+; L-Alanine; Succinate; Acetate.